NADH-ubiquinone oxidoreductase chain 6 (gene ND6, UniProt Q7JAS5, BMDBP00284)

Organism: Bos taurus
Type: enzyme
General function: Involved in NADH dehydrogenase (ubiquinone) activity
Specific function: Core subunit of the mitochondrial membrane respiratory chain NADH dehydrogenase (Complex I) that is believed to belong to the minimal assembly required for catalysis. Complex I functions in the transfer of electrons from NADH to the respiratory chain. The immediate electron acceptor for the enzyme is believed to be ubiquinone.

Associated metabolites:
Ubiquinol; QH2; NADH; Ubiquinone; Ubiquinol-6